MNXR197017: reaction in the MetaNetX namespace

Reaction: tetracenomycin C + NADP(+) = 4-dehydro-tetracenomycin C + H(+) + NADPH
Mass and charge balanced.
Compounds:
- tetracenomycin C (MNXM1367247; chebi:9470), C23H20O11, charge 0, SMILES COC(=O)C1=C(OC)C=C2C=C3C(=O)[C@@]4(O)[C@H](O)C(OC)=CC(=O)[C@@]4(O)C(=O)C3=C(O)C2=C1C
- NADP(+) (MNXM5; chebi:58349), C21H25N7O17P3, charge -3, SMILES NC(=O)C1=CC=C[N+]([C@@H]2O[C@H](COP(=O)([O-])OP(=O)([O-])OC[C@H]3O[C@@H](N4C=NC5=C4N=CN=C5N)[C@H](OP(=O)([O-])[O-])[C@@H]3O)[C@@H](O)[C@H]2O)=C1
- 4-dehydro-tetracenomycin C (MNXM164295; metacycM:CPD-19400), C23H18O11, charge 0, SMILES COC(=O)C1=C(C)C2=C(C=C1OC)C=C1C(=O)[C@@]3(O)C(=O)C(OC)=CC(=O)[C@@]3(O)C(=O)C1=C2O
- H(+) (MNXM1; mnx:PROTON), H, charge 1, SMILES [H+]
- NADPH (MNXM738702; chebi:57783), C21H26N7O17P3, charge -4, SMILES NC(=O)C1=CN([C@@H]2O[C@H](COP(=O)([O-])OP(=O)([O-])OC[C@H]3O[C@@H](N4C=NC5=C4N=CN=C5N)[C@H](OP(=O)([O-])[O-])[C@@H]3O)[C@@H](O)[C@H]2O)C=CC1

The same reaction in each source database:
- MetaCyc RXN-18107: 4-dehydro-tetracenomycin C + NADPH + H+ => tetracenomycin C + NADP+
